3-oxoacid CoA-transferase subunit A
KEGG ortholog K01028
Symbol: scoA
EC: 2.8.3.5

## Reactions catalysed
Succinyl-CoA + Acetoacetate <=> Succinate + Acetoacetyl-CoA (R00410)

## Pathways
Valine, leucine and isoleucine degradation (map00280)
Butanoate metabolism (map00650)
Metabolic pathways (map01100)

## Functional classification
Enzymes > 2. Transferases > 2.8  Transferring sulfur-containing groups > 2.8.3  CoA-transferases > 2.8.3.5  3-oxoacid CoA-transferase

## Genes in model organisms
Bacillus subtilis subsp. subtilis 168: scoA
Mycobacterium tuberculosis H37Rv: scoA
Pseudomonas aeruginosa PAO1: dhcA

## Cross-references
COG: COG1788
GO: 0008260

## References
Steinmann D et al. Xanthomonas campestris pv. campestris lpsI and lpsJ genes encoding putative proteins with sequence similarity to the alpha- and beta-subunits of 3-oxoacid CoA-transferases are involved in LPS biosynthesis. Arch Microbiol 168:441-7 (1997) PMID:9385134
